Automatic matches of the figure's words to Homo sapiens gene names (unchecked): BRAF, NRAS, BCR, SYK, RAF1

Caption: (A) The mechanism of proliferation and survival through the MAPK signaling pathway in melanoma and CLL/MBL. In mutated BRAF+ melanoma, this pathway is constitutively activated through the effects of the V600E mutation, which is strongly activating. Exposure to BRAF-inhibiting agents, such as vemurafenib, disables this pathway, leading to cell death. CLL and MBL have autonomous BCR signaling. In the setting of BRAF inhibition, drug-bound BRAF and BCR/SYK-activated RAS cooperatively induce paradoxical ERK activation in CLL cells, leading to proliferation and survival. (B) Schematic representation of the temporal association between the development of B cell lymphocytosis/CLL with vemurafenib exposure and its regression with removal of the pharmacologic agent.
Paper: Shifting ecologies of malignant and nonmalignant cells following BRAF inhibition. Catherine J. Wu. J Clin Invest. 2014 Nov 3;124(11):4681-4683. PMC4347221, F1
Pathway figure: Shifting ecologies of malignant and nonmalignant cells following BRAF inhibition
